MNXR114977: quinoline-4-carboxylate 2-oxidoreductase

Reaction: a reduced two electron carrier + 2-oxo-1,2-dihydroquinoline-4-carboxylate = quinoline-4-carboxylate + Acceptor + H2O
Not balanced or not checked.
Compounds:
- a reduced two electron carrier (MNXM36; metacycM:Donor-H2), H4*, charge 0, SMILES [H][*]([H])([H])[H]
- 2-oxo-1,2-dihydroquinoline-4-carboxylate (MNXM4301; chebi:58878), C10H6NO3, charge -1, SMILES O=C1C=C(C(=O)[O-])C2=C(C=CC=C2)N1
- quinoline-4-carboxylate (MNXM4097; chebi:58440), C10H6NO2, charge -1, SMILES O=C([O-])C1=C2C=CC=CC2=NC=C1
- Acceptor (MNXM8975; keggC:C00028)
- H2O (WATER; mnx:WATER), H2O, charge 0, SMILES [H]O[H]
EC numbers: 1.3.99.19 (quinoline-4-carboxylate 2-oxidoreductase)

The same reaction in each source database:
- MetaCyc 1.3.99.19-RXN: quinoline-4-carboxylate + an oxidized electron carrier + H2O = 2-oxo-1,2-dihydroquinoline-4-carboxylate + a reduced two electron carrier
- ModelSEED rxn17235 (quinoline-4-carboxylate 2-oxidoreductase; 1.3.99.19-RXN.c; quinaldic acid 4-oxidoreductase; quinoline-4-carboxylate:acceptor 2-oxidoreductase (hydroxylating)): H2O + Cinchonic acid + Acceptor = 2-Oxo-1,2-dihydroquinoline-4-carboxylate + Donor-H2
